ARHGAP35: pathway-derived functional interactions
Reactome functional interaction network. Organism: Homo sapiens.

- ARHGAP35 acts on [activation, catalysis, same complex, shared input] RHOA.
- ARHGAP35 acts on [catalysis] RAC2, RAC3, RHOD, RHOG, RHOJ.
- ARHGAP35 inhibits (-) [inhibition] HRAS, KRAS, NRAS.
- ARHGAP35 is acted on by [activation] ACP1, EFNA1, EPHA2, PTPN11, RAC1.
- ARHGAP35 is functionally linked, without direction, to [same complex, same reaction, shared input] RASA1.
- ARHGAP35 is functionally linked, without direction, to [same complex, shared input] FYN, MET, PLXNB1, PTK2, PTK6, RND1, SEMA4D, SRC, YES1.